Effects of miR-21 on key signaling pathways involved in SCI, with a focus on axonal regeneration, apoptosis, and inflammation
The Therapeutic Potential of MicroRNA-21 in the Treatment of Spinal Cord Injury. Ahmed Hasan, et al. Curr Issues Mol Biol. 2025 Feb;47(2). PMC11854632, F1

Schematic representation of the effects of miR-21 on key signaling pathways involved in SCI, with a focus on axonal regeneration, apoptosis, and inflammation. MiR-21 regulates multiple pathways responding to SCI by targeting multiple components that influence cellular outcomes. The interaction between neurotrophic factors, e.g., BDNF and nerve growth factor (NGF) and their receptors tropomyosin receptor kinase B (TrkB) and P75 activate downstream signaling pathways, such as c-Jun N-terminal Kinase (JNK) and NF-ĸB, contributing to cell survival and regeneration. MiR-21 regulates axonal regeneration by promoting STAT3 phosphorylation and stimulating the expression of regeneration markers: Cyclin D1, Ki67, Glial Fibrillary Acidic Protein (GFAP), and Neuronal Nuclei (NeuN). In parallel, miR-21 decreases apoptosis through the Phosphoinositide 3-Kinase (PI3K)/AKT pathway, which downregulates pro-apoptotic factors, e.g., Casp-3 and Caspase-8 (Casp-8), and by the direct inhibition of PTEN and PDCD4, which provides neuronal protection and enhance survival. Inflammatory responses mediated by IL-1β, IL-6, and TNF-α are attenuated by miR-21 interacting with Transforming Growth Factor-β (TGF-β)/Smad7 signaling and suppressing NF-ĸB, thereby reducing inflammation. In addition, miR-21 modulates the FasL/Fas Receptor (FASR) axis and the Wnt/β-catenin pathway to mitigate cell death further and promote neural repair. Red inhibitory arrows represent the direct inhibition by miR-21, black inhibitory arrows represent the indirect effect of miR-12 on the signaling pathway, and enhancing arrows indicate the regulatory effects of miR-21 on these pathways

Possible Homo sapiens genes, matched automatically to the figure's text: NGF, BDNF, CNTF, CNTFR, BAD, BAX, STAT3, CCND1, GFAP, SMAD7, FADD, PTEN, CASP8, ROR2, MTOR, CASP3, CTNNB1, PDCD4
